Pathway figure: Downregulation of Three Immune-Specific Core Genes and the Regulatory Pathways in Children and Adult Friedreich's Ataxia: A Comprehensive Analysis Based on Microarray
Paper: Downregulation of Three Immune-Specific Core Genes and the Regulatory Pathways in Children and Adult Friedreich's Ataxia: A Comprehensive Analysis Based on Microarray. Lichun Liu, et al. Front Neurol. 2021;12:816393. PMC8884172, F10
Candidate Homo sapiens genes, from OCR of the figure and alias matching: XIST, NORAD, OIP5-AS1, EPB41L4A-AS1, H19, CD28, HOTAIR, ERICD, CKMT2-AS1, FGD5-AS1, SNHG16, MALAT1, FAS, NEAT1

Caption: Construction of ceRNA networks and the identification of potential RNA regulatory pathways (a-c) Construction of ceRNA network of CD25 (A), FAS (B), and IFIT5 (C). (D) NEAT1-hsa-miR-24-3p-CD28 RNA regulatory pathway. Red diamonds: hub genes; Cyan circles: miRNAs; Green V: lncRNAs.
